MNXR129550: beta-lactamase

Reaction: temocillin (MNXM730129) + H2O (WATER) = Substituted beta-amino acid (MNXM740674)
Not balanced or not checked.
Compounds:
- temocillin (MNXM730129; chebi:51817), C16H18N2O7S2, charge 0, SMILES CO[C@@]1(NC(=O)C(C(=O)O)C2=CSC=C2)C(=O)N2[C@@H](C(=O)O)C(C)(C)S[C@@H]21
- H2O (WATER; mnx:WATER), H2O, charge 0, SMILES [H]O[H]
- Substituted beta-amino acid (MNXM740674; sabiorkM:6865)
EC numbers: 3.5.2.6 (beta-lactamase)

The same reaction in each source database:
- SABIO-RK 10242: H2O + Temocillin = Substituted beta-amino acid
